Benzoxaborole treatment perturbs S-adenosyl-L-methionine metabolism in Trypanosoma brucei
Benzoxaborole treatment perturbs S-adenosyl-L-methionine metabolism in Trypanosoma brucei. Pieter C. Steketee, et al. PLoS Negl Trop Dis. 2018 May;12(5):e0006450. PMC5976210, F4

Cells were incubated with 200 μM [U-13C]-L-methionine for 6 hours. In addition, one sample group was incubated with 1.9 μM (10× EC50) AN5568. Metabolites involved in L-methionine metabolism detected in this experiment were overlaid onto metabolic maps. In cases where 13C isotopes were detected, graphs incorporating the percentage labelling are shown. The methionine salvage pathway (Yang cycle) is shown.
